iRhto1108C (BioModels MODEL2408140001): Phenylalanine, tyrosine and tryptophan biosynthesis
Organism: an unnamed organism
22 reactions and 20 genes.
The model assigns no subsystems; reactions are grouped by the KEGG pathway of their KEGG reaction, so a group may be only a fragment of its pathway.

1. 3-deoxy-D-arabino-heptulosonate 7-phosphate synthetase, EC 2.5.1.54
   D-erythrose 4-phosphate + H2O + phosphoenolpyruvate → 7-phospho-2-dehydro-3-deoxy-D-arabino-heptonic acid + phosphate  (mitochondrion)
   Genes: ARO4 [rt2234] or (ARO4 [rt2234] and ARO3 [rt3787])
   Note: knockout to allow flux only go through the cytosolic copy of DDPA_c Closed in the default model.

2. 3-deoxy-D-arabino-heptulosonate 7-phosphate synthetase, EC 2.5.1.54
   D-erythrose 4-phosphate + H2O + phosphoenolpyruvate → 7-phospho-2-dehydro-3-deoxy-D-arabino-heptonic acid + phosphate  (cytoplasm)
   Genes: ARO4 [rt2234] or (ARO4 [rt2234] and ARO3 [rt3787])

3. 3-dehydroquinate synthase, EC 4.2.3.4
   7-phospho-2-dehydro-3-deoxy-D-arabino-heptonic acid → 3-dehydroquinate + phosphate  (cytoplasm)
   Genes: ARO1 [rt5884] or rt3937

4. 3-dehydroquinate dehydratase, EC 4.2.3.4
   3-dehydroquinate → 3-dehydroshikimate + H2O  (cytoplasm)
   Genes: ARO1 [rt5884] or rt2204

5. shikimate dehydrogenase, EC 4.2.3.4
   3-dehydroshikimate + H+ + NADPH → NADP(+) + shikimate  (cytoplasm)
   Genes: ARO1 [rt5884]

6. prephenate dehydrogenase (NADP), EC 1.3.1.13
   NADP(+) + prephenate → 3-(4-hydroxyphenyl)pyruvate + CO2 + NADPH  (cytoplasm)
   Genes: TYR1 [rt7857]

7. tyrosine transaminase, EC 2.6.1.1
   3-(4-hydroxyphenyl)pyruvate + L-glutamate ⇌ 2-oxoglutarate + L-tyrosine  (cytoplasm)
   Genes: ARO8 [rt7471] or BNA3,ALT2 [rt7697]

8. phenylalanine transaminase, EC 2.6.1.1
   2-oxoglutarate + L-phenylalanine ⇌ L-glutamate + keto-phenylpyruvate  (cytoplasm)
   Genes: ARO8 [rt7471] or rt1784 or BNA3,ALT2 [rt7697]

9. shikimate kinase, EC 4.2.3.4
   ATP + shikimate → ADP + H+ + 3-phosphoshikimic acid  (cytoplasm)
   Genes: ARO1 [rt5884]

10. 3-phosphoshikimate 1-carboxyvinyltransferase, EC 4.2.3.4
   phosphoenolpyruvate + 3-phosphoshikimic acid → 5-O-(1-carboxyvinyl)-3-phosphoshikimic acid + phosphate  (cytoplasm)
   Genes: ARO1 [rt5884]

11. chorismate synthase, EC 4.2.3.5
   5-O-(1-carboxyvinyl)-3-phosphoshikimic acid → chorismate + phosphate  (cytoplasm)
   Genes: ARO2 [rt5669]

12. anthranilate synthase, EC 4.1.3.27
   chorismate + L-glutamine → anthranilate + L-glutamate + H+ + pyruvate  (cytoplasm)
   Genes: TRP2 [rt6741] and TRP3 [rt8196]

13. anthranilate phosphoribosyltransferase, EC 2.4.2.18
   anthranilate + PRPP → diphosphate + N-(5-phospho-beta-D-ribosyl)anthranilate  (cytoplasm)
   Genes: TRP4 [rt1532]

14. phosphoribosylanthranilate isomerase, EC 5.3.1.24
   N-(5-phospho-beta-D-ribosyl)anthranilate → 1-(2-carboxyphenylamino)-1-deoxy-D-ribulose 5-phosphate  (cytoplasm)
   Genes: TRP3 [rt8196]
   Note: when BLAST to NCBI, rt8196 has domain for the isomerase function

15. indole-3-glycerol-phosphate synthase, EC 4.1.3.27
   1-(2-carboxyphenylamino)-1-deoxy-D-ribulose 5-phosphate + H+ → 1-C-(indol-3-yl)glycerol 3-phosphate + CO2 + H2O  (cytoplasm)
   Genes: TRP3 [rt8196]

16. tryptophan synthase (indoleglycerol phosphate), EC 4.2.1.20
   1-C-(indol-3-yl)glycerol 3-phosphate + L-serine → glyceraldehyde 3-phosphate + H2O + L-tryptophan  (cytoplasm)
   Genes: TRP5 [rt0894]

17. chorismate mutase, EC 5.4.99.5
   chorismate → prephenate  (cytoplasm)
   Genes: ARO7 [rt1336]

18. prephenate dehydratase, EC 4.2.1.51
   H+ + prephenate → CO2 + H2O + keto-phenylpyruvate  (cytoplasm)
   Genes: PHA2 [rt5827]

19. 3-dehydroshikimate hydro-lyase, EC 4.2.1.118
   3-dehydroshikimate ⇌ 3,4-dihydroxybenzoate + H2O  (cytoplasm)
   Genes: rt3472

20. L-quinate:NAD+ 3-oxidoreductase, EC 1.1.1.24, 1.1.1.282
   3-dehydroquinate + H+ + NADH ⇌ NAD + Quinate  (cytoplasm)
   Genes: rt5341

21. tyrosine transaminase, EC 2.6.1.1
   3-(4-hydroxyphenyl)pyruvate + L-glutamate → 2-oxoglutarate + L-tyrosine  (peroxisome)
   Genes: AAT2 [rt0568] or rt1784 or rt5562

22. L-arogenate hydro-lyase, EC 4.2.1.91
   L-Arogenate + H+ ⇌ CO2 + H2O + L-phenylalanine  (cytoplasm)
   Genes: PHA2 [rt5827]

Genes: ARO4, ARO3, ARO1, rt2204, rt3937, TRP4, TRP2, TRP3, ARO7, ARO2, ARO8, rt1784, BNA3,ALT2, PHA2, TYR1, TRP5, AAT2, rt5562, rt5341, rt3472